Regulon: Fur regulon
Species: Vibrio splendidus LGP32
Database: RegPrecise 3
Biological process: Iron homeostasis
Effector: Iron ion, (Fe2+)
Regulator family: FUR
Regulator locus tag: VS_2258
Regulog: Fur - Vibrionales
Regulator type: Transcription factor
Regulation mode: repressor (activator)
Size: 90 genes in 42 operons
Method: comparative genomics reconstruction; positions are relative to the first gene's start codon

Regulated operons:
- COG0778. Site: CGTTGAGATTTATTATCGTTT at -76 (score 4.5). Genes: COG0778 (VS_0939): Nitroreductase.
- hutW-huvX-hutZ. Site: AAATAAGATCAATTATCAATT at -108 (score 5.6). Genes: hutW (VS_II0290): Radical SAM family protein HutW, similar to coproporphyrinogen III oxidase, oxygen-independent, associated with heme uptake; huvX (VS_II0291): Putative heme iron utilization protein; hutZ (VS_II0292): Pyridoxamine 5'-phosphate oxidase-related putative heme iron utilization protein # hutZ.
- iscA-sufB-sufC-sufD-sufS-sufE. Sites: TAATGATAATCATTATTAATA at -207 (score 5.8); ATATGCAAATGATAATCAATA at -102 (score 4.5); AAATGATAATCAATATCATCT at -96 (score 5.7). Genes: iscA (VS_1901): Iron binding protein IscA for iron-sulfur cluster assembly; sufB (VS_1902): Iron-sulfur cluster assembly protein SufB; sufC (VS_1903): Iron-sulfur cluster assembly ATPase protein SufC; sufD (VS_1904): Iron-sulfur cluster assembly protein SufD; sufS (VS_1905): Cysteine desulfurase (EC 2.8.1.7), SufS subfamily; sufE (VS_1906): Sulfur acceptor protein SufE for iron-sulfur cluster assembly.
- PF03929-PF10029-cbiM-VIBHAR_06747-VIBHAR_06746-PF01297-COG1121-COG1108-COG0803. Site: CAATACGAATTATTATCAACT at -57 (score 4.8). Genes: PF03929 (VS_II0685): Uncharacterized protein involved in iron uptake; PF10029 (VS_II0686): Predicted periplasmic protein (DUF2271); cbiM (VS_II0687): ABC-type Co2+ transport system, periplasmic component; VIBHAR_06747 (VS_II0688): conserved hypothetical protein; VIBHAR_06746 (VS_II0689): conserved hypothetical protein; PF01297 (VS_II0690): ABC transporter, metal-binding lipoprotein; COG1121 (VS_II0691): ABC-type Mn/Zn transport systems, ATPase component; COG1108 (VS_II0692): ABC-type Mn2+/Zn2+ transport systems, permease components; COG0803 (VS_II0693): ABC-type metal ion transport system, periplasmic component/surface adhesin.
- COG2132. Site: TTATGAGAATTATTCTCAATA at -62 (score 5.4). Genes: COG2132 (VS_3101): Multicopper oxidase.
- nrfA. Site: ATATGATAATAATTCTCAGTT at -281 (score 5.4). Genes: nrfA (VS_1933): Formate-dependent nitrite reductase, periplasmic cytochrome c552 subunit.
- PF00106. Site: TAATGATAATAGTTATCATTA at -197 (score 6.1). Genes: PF00106 (VS_0942): Short chain dehydrogenase.
- sodA. Sites: AGTTGATAATGATTTCCATTA at -58 (score 5.1); TAATGATTTCCATTATCATTA at -52 (score 5.2). Genes: sodA (VS_2918): Manganese superoxide dismutase (EC 1.15.1.1).
- PF10952. Sites: TATTAATAATCGATATTCTTT at -112 (score 4.6); AATCGATATTCTTTACTAATT at -105 (score 4.4); ACATGATAATAATTATCATTT at -56 (score 6). Genes: PF10952 (VS_0969): Protein of unknown function (DUF2753).
- fhuC-fhuD-fhuB. Sites: TTTAGCGAATAATTATCATTT at -79 (score 4.7); GAATAATTATCATTTTGATTT at -73 (score 4.4). Genes: fhuC (VS_2112): ABC-type cobalamin/Fe3+-siderophores transport system, ATPase component; fhuD (VS_2113): ABC-type Fe3+-hydroxamate transport system, periplasmic component; fhuB (VS_2114): ABC-type Fe3+-siderophore transport system, permease component.
- VV20793-VV20794. Sites: GAATGATTTTAATTTGCAATT at -72 (score 4.6); AATTGATAATAAATATCATTA at -55 (score 6); TAATAAATATCATTAACATTT at -49 (score 4.7). Genes: VV20793 (VS_II1376): Conserved hypothetical protein; VV20794 (VS_II1377): ABC transporter, ATP-binding protein.
- VCA1041. Site: AAATGATAATCAGTATCATTT at -63 (score 5.8). Genes: VCA1041 (VS_II0364): Phosphomannomutase.
- tonB-hmu-exbB-hmu-exbD-hmu-hmuT-hmuU-hmuV. Site: AATTGATAATTGATCTTATTT at -67 (score 5.6). Genes: tonB-hmu (VS_II0289): Periplasmic protein TonB involved in hemin uptake; exbB-hmu (VS_II0288): TonB system transport protein ExbB involved in hemin uptake; exbD-hmu (VS_II0287): TonB system transport protein ExbD involved in hemin uptake; hmuT (VS_II0286): Hemin ABC transporter, periplasmic hemin-binding protein; hmuU (VS_II0285): Hemin ABC transporter, permease component; hmuV (VS_II0284): Hemin ABC transporter, ATP-binding subunit.
- VV21338. Site: AAATGAGAATCAGTTGCGTTA at -244 (score 4.6). Genes: VV21338 (VS_II0500): HTH-type transcription regulator, AraC-family.
- PF11449. Sites: GAATGCAATTGATAATTATTA at -67 (score 4.4); AATTGATAATTATTATCATTC at -61 (score 5.9). Genes: PF11449 (VS_2002): Predicted manganese transporter, 11 TMS.
- VCA0743. Site: ATACAAGAATAATTATCAATT at -251 (score 5). Genes: VCA0743 (VS_II0548): uroporphyrinogen decarboxylase.
- PF07690. Sites: AAATCAAAATGATAATTATTC at -49 (score 4.4); AAATGATAATTATTCGCTAAA at -43 (score 4.7). Genes: PF07690 (VS_2111): MFS transporter.
- azu1. Site: TGTTGAAAATAATTCTTATTT at -27 (score 5.3). Genes: azu1 (VS_II0661): Pseudoazurin (blue copper protein).
- feoA-feoB-feoC. Site: TAATAACAATCTTTCTCATTA at -42 (score 5). Genes: feoA (VS_2234): Ferrous iron transport protein A; feoB (VS_2233): Ferrous iron transport protein B; feoC (VS_2232): Ferrous iron transport protein C.
- fhuA-fhuD-fhuB. Site: AAATGAGATTTATTACTATTT at -49 (score 5.6). Genes: fhuA (VS_II0501): TonB-dependent outer membrane receptor for iron siderophores; fhuD (VS_II0502): Ferrichrome-binding periplasmic protein precursor (TC 3.A.1.14.3); fhuB (VS_II0503): Ferrichrome transport system permease protein FhuB.
- fepA. Site: AAATGATATTTGTTCTTATTC at -60 (score 5.4). Genes: fepA (VS_II1128): TonB-dependent ferric achromobactin receptor.
- fbpA. Site: AACTGATAGACATTATCATTT at -41 (score 5.1). Genes: fbpA (VS_2518): Ferric iron ABC transporter, iron-binding protein.
- PF11932-exbB1-exbB2-exbD2-tonB-VC1543. Site: TAATGAGACTGCTTATCAATA at -61 (score 4.9). Genes: PF11932 (VS_II0678): hypothetical protein; exbB1 (VS_II0679): Biopolymer transport protein ExbB-related protein; exbB2 (VS_II0680): TonB system transport protein ExbB2; exbD2 (VS_II0681): TonB system transport protein ExbD2; tonB (VS_II0682): Periplasmic protein TonB; VC1543 (VS_II0683): TPR domain protein, putative component of TonB system.
- irpA. Site: AAATGATAATGGTTTGCACTA at -61 (score 5.3). Genes: irpA (VS_1923): Iron-regulated protein A precursor.
- nrfB-nfrC-nrfD. Sites: AACTGAGAATTATTATCATAT at -263 (score 5.4); AAATAAGAATTGATATCATTT at -113 (score 5.7). Genes: nrfB (VS_1932): Cytochrome c-type protein NrfB precursor; nfrC (VS_1931): Putative nitrite reductase, Fe-S protein (NrfC); nrfD (VS_1930): Putative nitrate reductase, formate dependent (NrfD).
- ppaC. Sites: GAATGATAATAATTATCAATT at -161 (score 5.9); TAATAATTATCAATTGCATTC at -155 (score 4.4). Genes: ppaC (VS_2001): Manganese-dependent inorganic pyrophosphatase (EC 3.6.1.1).
- VV21178-VV21177-VCA0003. Site: TAATGATAATAGTTATCAATA at -31 (score 5.9). Genes: VV21178 (VS_II1528): ABC-type dipeptide/oligopeptide/nickel transport system, ATPase component; VV21177 (VS_II1529): ABC-type oligopeptide transport system, ATPase component; VCA0003 (VS_II1530): Conesrved hypothetical protein.
- VS_2367. Site: AAATGATAATTATTATCAAAA at -81 (score 5.7). Genes: VS_2367: transcriptional regulator.
- viuB. Site: AAATGATAACTATTAGTATTG at -76 (score 5.3). Genes: viuB (VS_II0412): Siderophore-interacting protein ViuB.
- vctP-vctD-vctB-vctC. Site: AATTGATAATAGTTCTCACTT at -129 (score 5.7). Genes: vctP (VS_II1071): iron(III) ABC transporter, periplasmic iron-compound-binding protein; vctD (VS_II1070): Iron(III) ABC transporter, permease protein; vctB (VS_II1068): Iron(III) ABC transporter, permease protein; vctC (VS_II1067): Iron(III) ABC transporter, ATP-binding protein.
- VC0074. Site: AACTAAGAATCATTATTATTC at -38 (score 5.1). Genes: VC0074 (VS_0088): conserved hypothetical protein.
- iutA. Sites: CAATAATAATGATTCTTATTT at -298 (score 5.4); TAACGATAATACTTCGTACTT at -263 (score 4.6). Genes: iutA (VS_2116): Aerobactin siderophore receptor IutA,TonB-dependent.
- VIBHAR_06920. Site: AAATGATAACTATTAGTATTG at -76 (score 5.3). Genes: VIBHAR_06920 (VS_II0412): Siderophore-interacting protein ViuB.
- VV1_2646-pqiA-pqiB. Site: AAATAGGACTTATTCTCATTA at -23 (score 5). Genes: VV1_2646 (VS_1414): ABC-type multidrug transport system, ATPase and permease component; pqiA (VS_1413): Paraquat-inducible protein A; pqiB (VS_1412): Paraquat-inducible protein B.
- VC1572-fumC. Sites: ATTTGATAATAATTATCATTA at -45 (score 5.7); TAATAATTATCATTAACATTC at -39 (score 4.5). Genes: VC1572 (VS_2936): hypothetical protein; fumC (VS_2937): Fumarate hydratase class II (EC 4.2.1.2).
- fhuE. Site: AAATAGTAATAGTTATCACTT at -124 (score 5.4). Genes: fhuE (VS_II0677): Putative ferrichrome-iron receptor.
- COG4771. Site: AAATGATAACCATTACTATTA at -88 (score 5.5). Genes: COG4771 (VS_2395): Outer membrane receptor for ferrienterochelin, TonB-dependent.
- VPA1658-VPA1659-VPA1660-VPA1661-VPA1662. Site: GAATAAGAACAAATATCATTT at -211 (score 5.4). Genes: VPA1658 (VS_II1129): Vibrioferrin ligase/carboxylase protein PvsA; VPA1659 (VS_II1130): Vibrioferrin amide bond forming protein PvsB @ Siderophore synthetase superfamily, group B; VPA1660 (VS_II1131): Vibrioferrin membrane-spanning transport protein PvsC; VPA1661 (VS_II1132): Vibrioferrin amide bond forming protein PvsD @ Siderophore synthetase superfamily, group A; VPA1662 (VS_II1133): Vibrioferrin decarboxylase protein PvsE.
- viuP-viuD-viuG. Site: AAATGAGAATCAATGTAATTT at -98 (score 5). Genes: viuP (VS_1123): Ferric vibriobactin, enterobactin transport system, substrate-binding protein ViuP (TC 3.A.1.14.6); viuD (VS_1124): Ferric vibriobactin, enterobactin transport system, permease protein ViuD (TC 3.A.1.14.6); viuG (VS_1125): Ferric vibriobactin, enterobactin transport system, permease protein ViuG (TC 3.A.1.14.6).
- VS_II0528. Site: AAATGATAATAATTATCAATC at -2 (score 5.9). Genes: VS_II0528: putative transcriptional regulator, AraC/XylS family.
- VSAK1_18187. Sites: TAATGCAAACCATTATCATTA at -46 (score 5.5); ATATAAGAATAAATATCATGT at -17 (score 4.9). Genes: VSAK1_18187 (VS_1633): TonB-dependent receptor.
- COG3315. Sites: TATTGATATTTACTCTCAATA at -76 (score 5.1); AATTGATATTCATTATCATCT at -43 (score 5.6). Genes: COG3315 (VS_3005): O-Methyltransferase involved in polyketide biosynthesis.
